RHEA:29807: L-leucine(out) + ATP + H2O = L-leucine(in) + ADP + phosphate + H(+)

Left side:
- L-leucine [L-leucine zwitterion] (outside): CHEBI:57427; formula C6H13NO2, charge 0; SMILES CC(C)C[C@H]([NH3+])C(=O)[O-]
- ATP [ATP(4−)]: CHEBI:30616; formula C10H12N5O13P3, charge -4; SMILES Nc1ncnc2c1ncn2[C@@H]1O[C@H](COP(=O)([O-])OP(=O)([O-])OP(=O)([O-])[O-])[C@@H](O)[C@H]1O
- H2O [water]: CHEBI:15377; formula H2O, charge 0; SMILES O
Right side:
- L-leucine [L-leucine zwitterion] (inside): CHEBI:57427; formula C6H13NO2, charge 0; SMILES CC(C)C[C@H]([NH3+])C(=O)[O-]
- ADP [ADP(3−)]: CHEBI:456216; formula C10H12N5O10P2, charge -3; SMILES Nc1ncnc2c1ncn2[C@@H]1O[C@H](COP(=O)([O-])OP(=O)([O-])[O-])[C@@H](O)[C@H]1O
- phosphate [hydrogenphosphate]: CHEBI:43474; formula HO4P, charge -2; SMILES O=P([O-])([O-])O
- H(+) [hydron]: CHEBI:15378; formula H, charge 1; SMILES [H+]
Reaction SMILES (left to right): CC(C)C[C@H]([NH3+])C(=O)[O-].NC1=NC=NC2=C1N=CN2[C@@H]1O[C@H](COP(=O)([O-])OP(=O)([O-])OP(=O)([O-])[O-])[C@@H](O)[C@H]1O.[H]O[H]>>CC(C)C[C@H]([NH3+])C(=O)[O-].NC1=NC=NC2=C1N=CN2[C@@H]1O[C@H](COP(=O)([O-])OP(=O)([O-])[O-])[C@@H](O)[C@H]1O.O=P([O-])([O-])O.[H+]
Status: approved, transport across a membrane, chemically balanced.
Cross-references: EcoCyc ABC-35-RXN; MetaCyc ABC-35-RXN
